Curated chemical-gene interactions, Comparative Toxicogenomics Database
Organism: Mus musculus

Interactions in context:
- [cyprodinil co-treated with mepanipyrim co-treated with the compound] results in increased expression of AIF1 protein (PMID 31939705)
- [cyprodinil co-treated with mepanipyrim co-treated with the compound] results in increased expression of BACE1 protein (PMID 31939705)
- [cyprodinil co-treated with mepanipyrim co-treated with the compound] results in increased expression of GFAP protein (PMID 31939705)
- [cyprodinil co-treated with mepanipyrim co-treated with the compound] results in decreased expression of NEP protein (PMID 31939705)
- [the compound binds to and results in decreased activity of PTGS2 protein] which results in decreased chemical synthesis of and results in decreased secretion of Prostaglandin D2 (PMID 26359731)

Effects on cell and tissue processes:
- the compound promotes the reaction [[Ascorbic Acid co-treated with beta-glycerophosphoric acid co-treated with Dexamethasone co-treated with INS protein] results in increased fat cell differentiation], in Bone Marrow, Stromal Cells, Cells, Cultured (PMID 32473317)
- the compound results in increased negative regulation of prostaglandin biosynthetic process, in Sertoli Cells, Cell Line (PMID 26359731)
- [cyprodinil co-treated with mepanipyrim co-treated with the compound] results in increased positive regulation of cell population proliferation, in CA1 Region, Hippocampal, Neurons (PMID 31939705)
- [cyprodinil co-treated with mepanipyrim co-treated with the compound] results in increased positive regulation of cell size, in Dentate Gyrus, Astrocytes (PMID 31939705)
- [cyprodinil co-treated with mepanipyrim co-treated with the compound] results in increased positive regulation of cell size, in CA1 Region, Hippocampal, Astrocytes (PMID 31939705)
- [cyprodinil co-treated with mepanipyrim co-treated with the compound] results in increased positive regulation of microglial cell activation, in Dentate Gyrus, Microglia (PMID 31939705)
- [cyprodinil co-treated with mepanipyrim co-treated with the compound] results in increased positive regulation of microglial cell activation, in CA1 Region, Hippocampal, Microglia (PMID 31939705)
- [cyprodinil co-treated with mepanipyrim co-treated with the compound] results in increased positive regulation of microglial cell activation, in CA3 Region, Hippocampal, Microglia (PMID 31939705)
- [cyprodinil co-treated with mepanipyrim co-treated with the compound] results in increased positive regulation of microglial cell activation, in CA2 Region, Hippocampal, Microglia (PMID 31939705)

Compound: pyrimethanil (MeSH C108337)
